Polyplatillen
KEGG compound C18159

Classification:
- Anatomical Therapeutic Chemical (ATC) classification > L ANTINEOPLASTIC AND IMMUNOMODULATING AGENTS > L01 ANTINEOPLASTIC AGENTS > L01X OTHER ANTINEOPLASTIC AGENTS > L01XA Platinum compounds > L01XA05 Polyplatillen

Comment:
- ATC code: L01XA05

Cross-references:
- PubChem: 124489000
- ChEBI: 81550
